Left side:
- 2-hydroxydocosanoyl-CoA [2-hydroxybehenoyl-CoA(4−)]: CHEBI:74117; formula C43H74N7O18P3S, charge -4; SMILES CCCCCCCCCCCCCCCCCCCCC(O)C(=O)SCCNC(=O)CCNC(=O)[C@H](O)C(C)(C)COP(=O)([O-])OP(=O)([O-])OC[C@H]1O[C@@H](n2cnc3c(N)ncnc32)[C@H](O)[C@@H]1OP(=O)([O-])[O-]
- sphinganine [sphinganine(1+)]: CHEBI:57817; formula C18H40NO2, charge 1; SMILES CCCCCCCCCCCCCCC[C@@H](O)[C@@H]([NH3+])CO
Right side:
- N-(2-hydroxydocosanoyl)-sphinganine [N-(2-hydroxydocosanoyl)sphinganine]: CHEBI:67023; formula C40H81NO4, charge 0; SMILES CCCCCCCCCCCCCCCCCCCCC(O)C(=O)N[C@@H](CO)[C@H](O)CCCCCCCCCCCCCCC
- CoA [coenzyme A(4−)]: CHEBI:57287; formula C21H32N7O16P3S, charge -4; SMILES CC(C)(COP(=O)([O-])OP(=O)([O-])OC[C@H]1O[C@@H](n2cnc3c(N)ncnc32)[C@H](O)[C@@H]1OP(=O)([O-])[O-])[C@@H](O)C(=O)NCCC(=O)NCCS
- H(+) [hydron]: CHEBI:15378; formula H, charge 1; SMILES [H+]
Reaction SMILES (left to right): CCCCCCCCCCCCCCCCCCCCC(O)C(=O)SCCNC(=O)CCNC(=O)[C@H](O)C(C)(C)COP(=O)([O-])OP(=O)([O-])OC[C@H]1O[C@@H](N2C=NC3=C2N=CN=C3N)[C@H](O)[C@@H]1OP(=O)([O-])[O-].CCCCCCCCCCCCCCC[C@@H](O)[C@@H]([NH3+])CO>>CCCCCCCCCCCCCCCCCCCCC(O)C(=O)N[C@@H](CO)[C@H](O)CCCCCCCCCCCCCCC.CC(C)(COP(=O)([O-])OP(=O)([O-])OC[C@H]1O[C@@H](N2C=NC3=C2N=CN=C3N)[C@H](O)[C@@H]1OP(=O)([O-])[O-])[C@@H](O)C(=O)NCCC(=O)NCCS.[H+]
Status: approved, chemically balanced.

Enzymes curated in Swiss-Prot (5 proteins, 3 organisms):
- Homo sapiens (Human): CERS3, Ceramide synthase 3 (Q8IU89; physiological direction left-to-right; by similarity); CERS2, Ceramide synthase 2 (Q96G23; physiological direction left-to-right; experimental; PMID:18541923)
- Mus musculus (Mouse): Cers3, Ceramide synthase 3 (Q1A3B0; physiological direction left-to-right; experimental; PMID:18541923); Cers2, Ceramide synthase 2 (Q924Z4; physiological direction left-to-right; by similarity)
- Bos taurus (Bovine): CERS2, Ceramide synthase 2 (Q3ZBF8; physiological direction left-to-right; by similarity)

Literature: PMID:18541923

These participants make up RHEA:36619: 2-hydroxydocosanoyl-CoA + sphinganine = N-(2-hydroxydocosanoyl)-sphinganine + CoA + H(+)
Specific form of: a 2-hydroxy-fatty acyl-CoA + sphinganine = an N-(2-hydroxyacyl)-sphinganine + CoA + H(+) (RHEA:80859)
